4-hydroxybenzoate biosynthesis II (bacteria) (MetaCyc pathway)

1 reaction in ModelSEED biochemistry, ordered through shared intermediates.

1. Chorismate => Pyruvate + 4-Hydroxybenzoate
  chorismate pyruvate-lyase (4-hydroxybenzoate-forming), rxn00966; EC 4.1.3.40

Classes: 4-Hydroxybenzoate Biosynthesis; Halogenated Aromatic Compound Biosynthesis; Ubiquinol Biosynthesis; Aromatic Compound Biosynthesis; Quinol and Quinone Biosynthesis; Cofactor, Prosthetic Group, Electron Carrier, and Vitamin Biosynthesis; Fatty Acid and Lipid Biosynthesis

Contained in: polybrominated phenols biosynthesis; spongiadioxin C biosynthesis; polybrominated dihydroxylated diphenyl ethers biosynthesis; ubiquinol-8 biosynthesis (eukaryotic); p-HBAD biosynthesis; superpathway of ubiquinol-8 biosynthesis (prokaryotic); tetrahydromethanopterin biosynthesis; superpathway of polybrominated aromatic compound biosynthesis; phenolphthiocerol biosynthesis; superpathway of chorismate metabolism